Regulation of CDH11 Expression and Function

Organism: Homo sapiens
Source: Reactome R-HSA-9759475; GO: regulation of cell-cell adhesion mediated by cadherin (GO:2000047)

CDH11 gene encodes Cadherin-11, also known as osteoblast cadherin (OB-cadherin). The CDH11 gene maps to chromosome 16, chromosomal band 16q22, which is a subject to recurrent genomic loss in some types of cancer. The CDH11 gene consists of 14 exons, which are known to encode two splicing isoforms. Both splicing isoforms are expressed in the heart, brain, placenta, lung and bone, but not in the kidney, skeletal muscle, pancreas and liver (Okazaki et al. 1994; Kawaguchi et al. 1999). Several transcription factors have been shown to directly regulate CDH11 gene transcription, including HOXC8 (Lei et al. 2005; Lei et al. 2006; Li et al. 2014), ILF3 (Zhang et al. 2017), ZEB2 (Nam et al. 2012; Nam et al. 2014), HEYL (Liu et al. 2020), FOXF1 (Black et al. 2018), and BHLHE22 (Ross et al. 2012), and the transcription of CDH11 has also been shown to be influenced by a number of growth factors and hormones, such as FGF2 (Strutz et al. 2002; James et al. 2008), TNF (Wu et al. 2013), TGFB1 (Schneider et al. 2012; Schulte et al. 2013; Hahn et al. 2016; Cheng et al. 2018; Ruan et al. 2019; Doolin et al. 2021; Wilson et al. 2022), TGFB2 (Wecker et al. 2013; Theodossiou et al. 2019), GNRH1 (Peng et al. 2015), PTH (Yao et al. 2014), dexamethasone (Lecanda et al. 2000), and progesterone (Chen et al. 1999). CDH11 can also affect TGFB1 signaling, thereby possibly creating a feedback loop (Passanha et al. 2022). Expression of mouse Cdh11 in mouse osteoblast-like cell line (MC3T3-E1) is not affected by osteogenic hormones triiodothyronine (T3) and 1,25-dihydroxyvitamin D3 at either mRNA or protein levels (Leugmayr et al. 2000). CDH11 mRNA has been identified as the target of several microRNAs, such as miR-200c-3p (Luo et al. 2013; Van der Goten et al. 2014) and miR-451a (Yamada et al. 2018; Wang et al. 2020; Wang et al. 2021).
Like other classical cadherins, CDH11 associates with several catenin proteins through its intracellular domain, which is thought to play a role in the establishment and regulation of adherens junctions: CTNND1 (also known as p120 catenin or delta-catenin), CTNNB1 (beta-catenin), JUP (Junction Plakoglobin, also known as gamma-catenin), and CTNNA1 (alpha-catenin) (Straub et al. 2003; Kiener et al. 2006; Ortiz et al. 2015; Lee et al. 2018).
CDH11, through its C-terminus, also forms a complex with angiomotin (AMOT) isoform p80 (AMOT-2), which is implicated in CDH11-mediated cell migration and tumor cell invasiveness (Levchenko et al. 2004; Jiang et al. 2006; Yi et al. 2011; Oritz et al. 2015; Lee et al. 2018).
Through its extracellular region, CDH11 binds to the C-terminal fragment of ANGPTL4 (Angiopoietin-like-4), commonly known as cANGPTL4, which is implicated in the regulation of wound healing. The variant isoform of CDH11 (CDH11v), an 85 kDa membrane-bound fragment produced as a consequence of alternative splicing (Kawaguchi et al. 1999), can compete with the canonical CDH11 for cANGPTL4 binding, leading to diminished CTNNB1 release (Teo et al. 2017).
During normal development, CDH11 is implicated as a regulator of stem cell fate decisions, especially in mesodermal cell lineages (reviewed in Alimperti and Andreadis 2015), being particularly important for skeleton formation (reviewed in Marie et al. 2014).
Besides cancer (reviewed in Blaschuk and Devemy 2009, Niit et al. 2015, Chen et al. 2021), CDH11 has been implicated in several other diseases, such as rheumatoid arthritis (reviewed in Chang et al. 2010, Dou et al. 2013, Sfikakis et al. 2017, Senolt et al. 2019, Nygaard and Firestein 2020), fibrosis (reviewed in Agarwal 2014), cardiovascular diseases (reviewed in Boda-Heggemann et al. 2009, Huynh 2017, Du et al. 2021), and neuropsychiatric disorders (reviewed in Redies et al. 2012).
PMID: 21481793, 15699330, 22227038, 30509494, 35197532, 33271553, 19836380, 25771201, 23497265, 32234673, 24003087, 24810778, 14625392, 24648356, 27574697, 30538046, 16430777, 23951053, 29110486, 19002500, 14730344, 18594386, 25546151, 33442417, 33248299, 8163513, 32463580, 22284184, 28740178, 23239231, 26565555, 25794160, 23657489, 29269046, 24917820, 10933223, 29417701, 34731044, 28660896, 16525026, 22765916, 16793922, 29642003, 10320525, 25466890, 24130169, 35416252, 31508202, 23916685, 10760957, 28115292, 21990376, 9890746, 32393826, 29296180, 11967021, 20193004

Parent pathway: Regulation of Expression and Function of Type II Classical Cadherins
Child pathways:
- Regulation of CDH11 gene transcription
- Regulation of CDH11 function
- Regulation of CDH11 mRNA translation by microRNAs

Genes (sub-pathways included) (30): ADAM19, ADAM33, AGO1, AGO2, AGO3, AGO4, AMOT, ANGPTL4, BHLHE22, CDH11, CDH24, CDH8, CTNNA1, CTNNB1, CTNND1, FOXF1, HEYL, HOXC8, ILF3, JUP, MIR200C, MIR451A, MOV10, PRDM8, SNAI1, SP1, TNRC6A, TNRC6B, TNRC6C, ZEB2